SNTN
Organism: Homo sapiens
Identifier: A6NMZ2
Protein name: Sentan

Regulation collected from pathway and interaction resources:
1. AR (Androgen receptor) regulates transcription of SNTN [HTRIdb; PMID 20610535]
2. FOXP3 (Forkhead box protein P3) regulates transcription of SNTN [HTRIdb; PMID 20554955]

Intercellular roles and location: transmembrane